Compound: Steroid O-sulfate
KEGG compound C02590
Also called: Phenolic steroid O-sulfate

[Properties]
- Formula: C18H24O4S
- Exact mass: 336.1395
- Mol weight: 336.45

[Reactions]
- 3'-Phosphoadenylyl sulfate + Phenolic steroid <=> Adenosine 3',5'-bisphosphate + Steroid O-sulfate (R03946, EC 2.8.2.15)

[Comment]
- Generic compound in reaction hierarchy

[Cross-references]
- PubChem: 5582
- ChEBI: 16158 177918
- J-GLOBAL: J2.739.160E
